ModelSEED biochemistry: EC 1.14.13 (part 6 of 9)

1155 reactions.

RXN66-21.r (rxn26865): O2 + H+ + 4alpha-hydroxymethyl-5alpha-cholesta-8-en-3beta-ol + NADH-P-OR-NOP <=> 2 H2O + 4alpha-formyl-5alpha-cholesta-8-en-3beta-ol + NAD-P-OR-NOP. EC 1.14.13.72; MetaCyc RXN66-21; obsolete duplicate of rxn26859, rxn26862
RXN66-22.c (rxn26868): O2 + 4alpha-formyl-5alpha-cholesta-8-en-3beta-ol + NADH-P-OR-NOP <=> H2O + 4alpha-carboxy-5alpha-cholesta-8-en-3beta-ol + NAD-P-OR-NOP. EC 1.14.13.72; MetaCyc RXN66-22
RXN66-22.e (rxn26871): O2 + 4alpha-formyl-5alpha-cholesta-8-en-3beta-ol + NADH-P-OR-NOP <=> H2O + 4alpha-carboxy-5alpha-cholesta-8-en-3beta-ol + NAD-P-OR-NOP. EC 1.14.13.72; MetaCyc RXN66-22; obsolete duplicate of rxn26868, rxn26874
RXN66-22.r (rxn26874): O2 + 4alpha-formyl-5alpha-cholesta-8-en-3beta-ol + NADH-P-OR-NOP <=> H2O + 4alpha-carboxy-5alpha-cholesta-8-en-3beta-ol + NAD-P-OR-NOP. EC 1.14.13.72; MetaCyc RXN66-22; obsolete duplicate of rxn26868, rxn26871
RXN66-310.c (rxn26899): O2 + H+ + 14-Demethyllanosterol + NADH-P-OR-NOP <=> H2O + 4alpha-hydroxymethyl-4beta-methyl-5alpha-cholesta-8,24-dien-3beta-ol + NAD-P-OR-NOP. EC 1.14.13.72; MetaCyc RXN66-310
RXN66-310.c.metaexp.NADP_NADPH (rxn26900): NADPH + O2 + H+ + 14-Demethyllanosterol => H2O + NADP + 4alpha-hydroxymethyl-4beta-methyl-5alpha-cholesta-8,24-dien-3beta-ol. EC 1.14.13.72; MetaCyc RXN66-310
RXN66-310.e (rxn26902): O2 + H+ + 14-Demethyllanosterol + NADH-P-OR-NOP <=> H2O + 4alpha-hydroxymethyl-4beta-methyl-5alpha-cholesta-8,24-dien-3beta-ol + NAD-P-OR-NOP. EC 1.14.13.72; MetaCyc RXN66-310; obsolete duplicate of rxn26899, rxn26905
RXN66-310.r (rxn26905): O2 + H+ + 14-Demethyllanosterol + NADH-P-OR-NOP <=> H2O + 4alpha-hydroxymethyl-4beta-methyl-5alpha-cholesta-8,24-dien-3beta-ol + NAD-P-OR-NOP. EC 1.14.13.72; MetaCyc RXN66-310; obsolete duplicate of rxn26899, rxn26902
RXN66-311.c (rxn26908): O2 + H+ + 4alpha-hydroxymethyl-4beta-methyl-5alpha-cholesta-8,24-dien-3beta-ol + NADH-P-OR-NOP <=> 2 H2O + 4alpha-formyl-4beta-methyl-5alpha-cholesta-8,24-dien-3beta-ol + NAD-P-OR-NOP. EC 1.14.13.72; MetaCyc RXN66-311
RXN66-311.c.metaexp.NADP_NADPH (rxn26909): NADPH + O2 + H+ + 4alpha-hydroxymethyl-4beta-methyl-5alpha-cholesta-8,24-dien-3beta-ol => 2 H2O + NADP + 4alpha-formyl-4beta-methyl-5alpha-cholesta-8,24-dien-3beta-ol. EC 1.14.13.72; MetaCyc RXN66-311
RXN66-311.e (rxn26911): O2 + H+ + 4alpha-hydroxymethyl-4beta-methyl-5alpha-cholesta-8,24-dien-3beta-ol + NADH-P-OR-NOP <=> 2 H2O + 4alpha-formyl-4beta-methyl-5alpha-cholesta-8,24-dien-3beta-ol + NAD-P-OR-NOP. EC 1.14.13.72; MetaCyc RXN66-311; obsolete duplicate of rxn26908, rxn26914
RXN66-311.r (rxn26914): O2 + H+ + 4alpha-hydroxymethyl-4beta-methyl-5alpha-cholesta-8,24-dien-3beta-ol + NADH-P-OR-NOP <=> 2 H2O + 4alpha-formyl-4beta-methyl-5alpha-cholesta-8,24-dien-3beta-ol + NAD-P-OR-NOP. EC 1.14.13.72; MetaCyc RXN66-311; obsolete duplicate of rxn26908, rxn26911
RXN66-312.c (rxn26917): O2 + 4alpha-formyl-4beta-methyl-5alpha-cholesta-8,24-dien-3beta-ol + NADH-P-OR-NOP <=> H2O + 4alpha-Methylzymosterol-4-carboxylate + NAD-P-OR-NOP. EC 1.14.13.72; MetaCyc RXN66-312
RXN66-312.c.metaexp.NADP_NADPH (rxn26918): NADPH + O2 + 4alpha-formyl-4beta-methyl-5alpha-cholesta-8,24-dien-3beta-ol => H2O + NADP + 4alpha-Methylzymosterol-4-carboxylate. EC 1.14.13.72; MetaCyc RXN66-312; also called RXN66-312-(NADP)
RXN66-312.e (rxn26920): O2 + 4alpha-formyl-4beta-methyl-5alpha-cholesta-8,24-dien-3beta-ol + NADH-P-OR-NOP <=> H2O + 4alpha-Methylzymosterol-4-carboxylate + NAD-P-OR-NOP. EC 1.14.13.72; MetaCyc RXN66-312; obsolete duplicate of rxn26917, rxn26923
RXN66-312.r (rxn26923): O2 + 4alpha-formyl-4beta-methyl-5alpha-cholesta-8,24-dien-3beta-ol + NADH-P-OR-NOP <=> H2O + 4alpha-Methylzymosterol-4-carboxylate + NAD-P-OR-NOP. EC 1.14.13.72; MetaCyc RXN66-312; obsolete duplicate of rxn26917, rxn26920
RXN66-315.c (rxn26932): O2 + H+ + 4-methylzymosterol + NADH-P-OR-NOP <=> H2O + 4alpha-hydroxymethyl-5alpha-cholesta-8,24-dien-3beta-ol + NAD-P-OR-NOP. EC 1.14.13.72; MetaCyc RXN66-315
RXN66-315.c.metaexp.NADP_NADPH (rxn26933): NADPH + O2 + H+ + 4-methylzymosterol => H2O + NADP + 4alpha-hydroxymethyl-5alpha-cholesta-8,24-dien-3beta-ol. EC 1.14.13.72; MetaCyc RXN66-315
RXN66-315.e (rxn26935): O2 + H+ + 4-methylzymosterol + NADH-P-OR-NOP <=> H2O + 4alpha-hydroxymethyl-5alpha-cholesta-8,24-dien-3beta-ol + NAD-P-OR-NOP. EC 1.14.13.72; MetaCyc RXN66-315; obsolete duplicate of rxn26932, rxn26938
RXN66-315.r (rxn26938): O2 + H+ + 4-methylzymosterol + NADH-P-OR-NOP <=> H2O + 4alpha-hydroxymethyl-5alpha-cholesta-8,24-dien-3beta-ol + NAD-P-OR-NOP. EC 1.14.13.72; MetaCyc RXN66-315; obsolete duplicate of rxn26932, rxn26935
RXN66-316.c (rxn26941): O2 + H+ + 4alpha-hydroxymethyl-5alpha-cholesta-8,24-dien-3beta-ol + NADH-P-OR-NOP <=> 2 H2O + 4alpha-formyl-5alpha-cholesta-8,24-dien-3beta-ol + NAD-P-OR-NOP. EC 1.14.13.72; MetaCyc RXN66-316
RXN66-316.c.metaexp.NADP_NADPH (rxn26942): NADPH + O2 + H+ + 4alpha-hydroxymethyl-5alpha-cholesta-8,24-dien-3beta-ol => 2 H2O + NADP + 4alpha-formyl-5alpha-cholesta-8,24-dien-3beta-ol. EC 1.14.13.72; MetaCyc RXN66-316
RXN66-316.e (rxn26944): O2 + H+ + 4alpha-hydroxymethyl-5alpha-cholesta-8,24-dien-3beta-ol + NADH-P-OR-NOP <=> 2 H2O + 4alpha-formyl-5alpha-cholesta-8,24-dien-3beta-ol + NAD-P-OR-NOP. EC 1.14.13.72; MetaCyc RXN66-316; obsolete duplicate of rxn26941, rxn26947
RXN66-316.r (rxn26947): O2 + H+ + 4alpha-hydroxymethyl-5alpha-cholesta-8,24-dien-3beta-ol + NADH-P-OR-NOP <=> 2 H2O + 4alpha-formyl-5alpha-cholesta-8,24-dien-3beta-ol + NAD-P-OR-NOP. EC 1.14.13.72; MetaCyc RXN66-316; obsolete duplicate of rxn26941, rxn26944
RXN66-317.c (rxn26950): O2 + 4alpha-formyl-5alpha-cholesta-8,24-dien-3beta-ol + NADH-P-OR-NOP <=> H2O + 4alpha-carboxy-5alpha-cholesta-8,24-dien-3beta-ol + NAD-P-OR-NOP. EC 1.14.13.72; MetaCyc RXN66-317
RXN66-317.c.metaexp.NADP_NADPH (rxn26951): NADPH + O2 + 4alpha-formyl-5alpha-cholesta-8,24-dien-3beta-ol => H2O + NADP + 4alpha-carboxy-5alpha-cholesta-8,24-dien-3beta-ol. EC 1.14.13.72; MetaCyc RXN66-317; also called RXN66-317-(NADP)
RXN66-317.e (rxn26953): O2 + 4alpha-formyl-5alpha-cholesta-8,24-dien-3beta-ol + NADH-P-OR-NOP <=> H2O + 4alpha-carboxy-5alpha-cholesta-8,24-dien-3beta-ol + NAD-P-OR-NOP. EC 1.14.13.72; MetaCyc RXN66-317; obsolete duplicate of rxn26950, rxn26956
RXN66-317.r (rxn26956): O2 + 4alpha-formyl-5alpha-cholesta-8,24-dien-3beta-ol + NADH-P-OR-NOP <=> H2O + 4alpha-carboxy-5alpha-cholesta-8,24-dien-3beta-ol + NAD-P-OR-NOP. EC 1.14.13.72; MetaCyc RXN66-317; obsolete duplicate of rxn26950, rxn26953
RXN66-17-(NAD) (rxn31021): NADH + O2 + 4alpha-formyl-4beta-methyl-5alpha-cholesta-8-en-3beta-ol => H2O + NAD + 4alpha-carboxy-4beta-methyl-5alpha-cholesta-8-en-3beta-ol. EC 1.14.13.72; MetaCyc RXN66-17
RXN66-17-(NADP) (rxn31022): NADPH + O2 + 4alpha-formyl-4beta-methyl-5alpha-cholesta-8-en-3beta-ol => H2O + NADP + 4alpha-carboxy-4beta-methyl-5alpha-cholesta-8-en-3beta-ol. EC 1.14.13.72; MetaCyc RXN66-17
RXN66-22-(NAD) (rxn31027): NADH + O2 + 4alpha-formyl-5alpha-cholesta-8-en-3beta-ol => H2O + NAD + 4alpha-carboxy-5alpha-cholesta-8-en-3beta-ol. EC 1.14.13.72; MetaCyc RXN66-22
RXN66-22-(NADP) (rxn31028): NADPH + O2 + 4alpha-formyl-5alpha-cholesta-8-en-3beta-ol => H2O + NADP + 4alpha-carboxy-5alpha-cholesta-8-en-3beta-ol. EC 1.14.13.72; MetaCyc RXN66-22
RXN66-312-(NAD) (rxn31038): NADH + O2 + 4alpha-formyl-4beta-methyl-5alpha-cholesta-8,24-dien-3beta-ol => H2O + NAD + 4alpha-Methylzymosterol-4-carboxylate. EC 1.14.13.72; MetaCyc RXN66-312
RXN66-312-(NADP) (rxn31039): NADPH + O2 + 4alpha-formyl-4beta-methyl-5alpha-cholesta-8,24-dien-3beta-ol => H2O + NADP + 4alpha-Methylzymosterol-4-carboxylate. EC 1.14.13.72; MetaCyc RXN66-312; obsolete duplicate of rxn26918, rxn37516, rxn37518
RXN66-317-(NAD) (rxn31044): NADH + O2 + 4alpha-formyl-5alpha-cholesta-8,24-dien-3beta-ol => H2O + NAD + 4alpha-carboxy-5alpha-cholesta-8,24-dien-3beta-ol. EC 1.14.13.72; MetaCyc RXN66-317
RXN66-317-(NADP) (rxn31045): NADPH + O2 + 4alpha-formyl-5alpha-cholesta-8,24-dien-3beta-ol => H2O + NADP + 4alpha-carboxy-5alpha-cholesta-8,24-dien-3beta-ol. EC 1.14.13.72; MetaCyc RXN66-317; obsolete duplicate of rxn26951, rxn37533, rxn37535
methylsterol monooxygenase (rxn37184): 3 NADPH + 3 O2 + 2 H+ + 4,4-Dimethyl-5alpha-cholest-7-en-3beta-ol => 4 H2O + 3 NADP + 3beta-Hydroxy-4beta-methyl-5alpha-cholest-7-ene-4alpha-carboxylate. EC 1.14.13.72; KEGG R10058; MetaCyc RXN-13188; also called 4,4-dimethyl-5alpha-cholest-7-en-3beta-ol,NADPH:oxygen oxidoreductase (hydroxylating)
methylsterol monooxygenase (rxn37185): 3 NADH + 3 O2 + 2 H+ + 4,4-Dimethyl-5alpha-cholest-7-en-3beta-ol => 4 H2O + 3 NAD + 3beta-Hydroxy-4beta-methyl-5alpha-cholest-7-ene-4alpha-carboxylate. EC 1.14.13.72; KEGG R10057; MetaCyc RXN-13188
RXN66-15.c.metaexp.NADP_NADPH (rxn37461): NADPH + O2 + H+ + 4,4-Dimethyl-5alpha-cholesta-8-en-3beta-ol => H2O + NADP + 4alpha-hydroxymethyl-4beta-methyl-5alpha-cholesta-8-en-3beta-ol. EC 1.14.13.72; MetaCyc RXN66-15
RXN66-15.c.metaexp.NAD_NADH (rxn37462): NADH + O2 + H+ + 4,4-Dimethyl-5alpha-cholesta-8-en-3beta-ol => H2O + NAD + 4alpha-hydroxymethyl-4beta-methyl-5alpha-cholesta-8-en-3beta-ol. EC 1.14.13.72; MetaCyc RXN66-15
RXN66-15.e.metaexp.NADP_NADPH (rxn37463): NADPH + O2 + H+ + 4,4-Dimethyl-5alpha-cholesta-8-en-3beta-ol => H2O + NADP + 4alpha-hydroxymethyl-4beta-methyl-5alpha-cholesta-8-en-3beta-ol. EC 1.14.13.72; MetaCyc RXN66-15; obsolete duplicate of rxn37461, rxn37465
RXN66-15.e.metaexp.NAD_NADH (rxn37464): NADH + O2 + H+ + 4,4-Dimethyl-5alpha-cholesta-8-en-3beta-ol => H2O + NAD + 4alpha-hydroxymethyl-4beta-methyl-5alpha-cholesta-8-en-3beta-ol. EC 1.14.13.72; MetaCyc RXN66-15; obsolete duplicate of rxn37462, rxn37466
RXN66-15.r.metaexp.NADP_NADPH (rxn37465): NADPH + O2 + H+ + 4,4-Dimethyl-5alpha-cholesta-8-en-3beta-ol => H2O + NADP + 4alpha-hydroxymethyl-4beta-methyl-5alpha-cholesta-8-en-3beta-ol. EC 1.14.13.72; MetaCyc RXN66-15; obsolete duplicate of rxn37461, rxn37463
RXN66-15.r.metaexp.NAD_NADH (rxn37466): NADH + O2 + H+ + 4,4-Dimethyl-5alpha-cholesta-8-en-3beta-ol => H2O + NAD + 4alpha-hydroxymethyl-4beta-methyl-5alpha-cholesta-8-en-3beta-ol. EC 1.14.13.72; MetaCyc RXN66-15; obsolete duplicate of rxn37462, rxn37464
RXN66-16.c.metaexp.NADP_NADPH (rxn37467): NADPH + O2 + H+ + 4alpha-hydroxymethyl-4beta-methyl-5alpha-cholesta-8-en-3beta-ol => 2 H2O + NADP + 4alpha-formyl-4beta-methyl-5alpha-cholesta-8-en-3beta-ol. EC 1.14.13.72; MetaCyc RXN66-16
RXN66-16.c.metaexp.NAD_NADH (rxn37468): NADH + O2 + H+ + 4alpha-hydroxymethyl-4beta-methyl-5alpha-cholesta-8-en-3beta-ol => 2 H2O + NAD + 4alpha-formyl-4beta-methyl-5alpha-cholesta-8-en-3beta-ol. EC 1.14.13.72; MetaCyc RXN66-16
RXN66-16.e.metaexp.NADP_NADPH (rxn37469): NADPH + O2 + H+ + 4alpha-hydroxymethyl-4beta-methyl-5alpha-cholesta-8-en-3beta-ol => 2 H2O + NADP + 4alpha-formyl-4beta-methyl-5alpha-cholesta-8-en-3beta-ol. EC 1.14.13.72; MetaCyc RXN66-16; obsolete duplicate of rxn37467, rxn37471
RXN66-16.e.metaexp.NAD_NADH (rxn37470): NADH + O2 + H+ + 4alpha-hydroxymethyl-4beta-methyl-5alpha-cholesta-8-en-3beta-ol => 2 H2O + NAD + 4alpha-formyl-4beta-methyl-5alpha-cholesta-8-en-3beta-ol. EC 1.14.13.72; MetaCyc RXN66-16; obsolete duplicate of rxn37468, rxn37472
RXN66-16.r.metaexp.NADP_NADPH (rxn37471): NADPH + O2 + H+ + 4alpha-hydroxymethyl-4beta-methyl-5alpha-cholesta-8-en-3beta-ol => 2 H2O + NADP + 4alpha-formyl-4beta-methyl-5alpha-cholesta-8-en-3beta-ol. EC 1.14.13.72; MetaCyc RXN66-16; obsolete duplicate of rxn37467, rxn37469
RXN66-16.r.metaexp.NAD_NADH (rxn37472): NADH + O2 + H+ + 4alpha-hydroxymethyl-4beta-methyl-5alpha-cholesta-8-en-3beta-ol => 2 H2O + NAD + 4alpha-formyl-4beta-methyl-5alpha-cholesta-8-en-3beta-ol. EC 1.14.13.72; MetaCyc RXN66-16; obsolete duplicate of rxn37468, rxn37470
RXN66-17.c.metaexp.NADP_NADPH (rxn37473): NADPH + O2 + 4alpha-formyl-4beta-methyl-5alpha-cholesta-8-en-3beta-ol => H2O + NADP + 4alpha-carboxy-4beta-methyl-5alpha-cholesta-8-en-3beta-ol. EC 1.14.13.72; MetaCyc RXN66-17; also called RXN66-17-(NADP); obsolete duplicate of rxn31022, rxn37475, rxn37477
RXN66-17.c.metaexp.NAD_NADH (rxn37474): NADH + O2 + 4alpha-formyl-4beta-methyl-5alpha-cholesta-8-en-3beta-ol => H2O + NAD + 4alpha-carboxy-4beta-methyl-5alpha-cholesta-8-en-3beta-ol. EC 1.14.13.72; MetaCyc RXN66-17; also called RXN66-17-(NAD); obsolete duplicate of rxn31021, rxn37476, rxn37478
RXN66-17.e.metaexp.NADP_NADPH (rxn37475): NADPH + O2 + 4alpha-formyl-4beta-methyl-5alpha-cholesta-8-en-3beta-ol => H2O + NADP + 4alpha-carboxy-4beta-methyl-5alpha-cholesta-8-en-3beta-ol. EC 1.14.13.72; MetaCyc RXN66-17; also called RXN66-17-(NADP); obsolete duplicate of rxn31022, rxn37473, rxn37477
RXN66-17.e.metaexp.NAD_NADH (rxn37476): NADH + O2 + 4alpha-formyl-4beta-methyl-5alpha-cholesta-8-en-3beta-ol => H2O + NAD + 4alpha-carboxy-4beta-methyl-5alpha-cholesta-8-en-3beta-ol. EC 1.14.13.72; MetaCyc RXN66-17; also called RXN66-17-(NAD); obsolete duplicate of rxn31021, rxn37474, rxn37478
RXN66-17.r.metaexp.NADP_NADPH (rxn37477): NADPH + O2 + 4alpha-formyl-4beta-methyl-5alpha-cholesta-8-en-3beta-ol => H2O + NADP + 4alpha-carboxy-4beta-methyl-5alpha-cholesta-8-en-3beta-ol. EC 1.14.13.72; MetaCyc RXN66-17; also called RXN66-17-(NADP); obsolete duplicate of rxn31022, rxn37473, rxn37475
RXN66-17.r.metaexp.NAD_NADH (rxn37478): NADH + O2 + 4alpha-formyl-4beta-methyl-5alpha-cholesta-8-en-3beta-ol => H2O + NAD + 4alpha-carboxy-4beta-methyl-5alpha-cholesta-8-en-3beta-ol. EC 1.14.13.72; MetaCyc RXN66-17; also called RXN66-17-(NAD); obsolete duplicate of rxn31021, rxn37474, rxn37476
RXN66-20.c.metaexp.NADP_NADPH (rxn37481): NADPH + O2 + H+ + 4alpha-methyl-cholesta-8-enol => H2O + NADP + 4alpha-hydroxymethyl-5alpha-cholesta-8-en-3beta-ol. EC 1.14.13.72; MetaCyc RXN66-20
RXN66-20.c.metaexp.NAD_NADH (rxn37482): NADH + O2 + H+ + 4alpha-methyl-cholesta-8-enol => H2O + NAD + 4alpha-hydroxymethyl-5alpha-cholesta-8-en-3beta-ol. EC 1.14.13.72; MetaCyc RXN66-20
RXN66-20.e.metaexp.NADP_NADPH (rxn37483): NADPH + O2 + H+ + 4alpha-methyl-cholesta-8-enol => H2O + NADP + 4alpha-hydroxymethyl-5alpha-cholesta-8-en-3beta-ol. EC 1.14.13.72; MetaCyc RXN66-20; obsolete duplicate of rxn37481, rxn37485
RXN66-20.e.metaexp.NAD_NADH (rxn37484): NADH + O2 + H+ + 4alpha-methyl-cholesta-8-enol => H2O + NAD + 4alpha-hydroxymethyl-5alpha-cholesta-8-en-3beta-ol. EC 1.14.13.72; MetaCyc RXN66-20; obsolete duplicate of rxn37482, rxn37486
RXN66-20.r.metaexp.NADP_NADPH (rxn37485): NADPH + O2 + H+ + 4alpha-methyl-cholesta-8-enol => H2O + NADP + 4alpha-hydroxymethyl-5alpha-cholesta-8-en-3beta-ol. EC 1.14.13.72; MetaCyc RXN66-20; obsolete duplicate of rxn37481, rxn37483
RXN66-20.r.metaexp.NAD_NADH (rxn37486): NADH + O2 + H+ + 4alpha-methyl-cholesta-8-enol => H2O + NAD + 4alpha-hydroxymethyl-5alpha-cholesta-8-en-3beta-ol. EC 1.14.13.72; MetaCyc RXN66-20; obsolete duplicate of rxn37482, rxn37484
RXN66-21.c.metaexp.NADP_NADPH (rxn37487): NADPH + O2 + H+ + 4alpha-hydroxymethyl-5alpha-cholesta-8-en-3beta-ol => 2 H2O + NADP + 4alpha-formyl-5alpha-cholesta-8-en-3beta-ol. EC 1.14.13.72; MetaCyc RXN66-21
RXN66-21.c.metaexp.NAD_NADH (rxn37488): NADH + O2 + H+ + 4alpha-hydroxymethyl-5alpha-cholesta-8-en-3beta-ol => 2 H2O + NAD + 4alpha-formyl-5alpha-cholesta-8-en-3beta-ol. EC 1.14.13.72; MetaCyc RXN66-21
RXN66-21.e.metaexp.NADP_NADPH (rxn37489): NADPH + O2 + H+ + 4alpha-hydroxymethyl-5alpha-cholesta-8-en-3beta-ol => 2 H2O + NADP + 4alpha-formyl-5alpha-cholesta-8-en-3beta-ol. EC 1.14.13.72; MetaCyc RXN66-21; obsolete duplicate of rxn37487, rxn37491
RXN66-21.e.metaexp.NAD_NADH (rxn37490): NADH + O2 + H+ + 4alpha-hydroxymethyl-5alpha-cholesta-8-en-3beta-ol => 2 H2O + NAD + 4alpha-formyl-5alpha-cholesta-8-en-3beta-ol. EC 1.14.13.72; MetaCyc RXN66-21; obsolete duplicate of rxn37488, rxn37492
RXN66-21.r.metaexp.NADP_NADPH (rxn37491): NADPH + O2 + H+ + 4alpha-hydroxymethyl-5alpha-cholesta-8-en-3beta-ol => 2 H2O + NADP + 4alpha-formyl-5alpha-cholesta-8-en-3beta-ol. EC 1.14.13.72; MetaCyc RXN66-21; obsolete duplicate of rxn37487, rxn37489
RXN66-21.r.metaexp.NAD_NADH (rxn37492): NADH + O2 + H+ + 4alpha-hydroxymethyl-5alpha-cholesta-8-en-3beta-ol => 2 H2O + NAD + 4alpha-formyl-5alpha-cholesta-8-en-3beta-ol. EC 1.14.13.72; MetaCyc RXN66-21; obsolete duplicate of rxn37488, rxn37490
RXN66-22.c.metaexp.NADP_NADPH (rxn37493): NADPH + O2 + 4alpha-formyl-5alpha-cholesta-8-en-3beta-ol => H2O + NADP + 4alpha-carboxy-5alpha-cholesta-8-en-3beta-ol. EC 1.14.13.72; MetaCyc RXN66-22; also called RXN66-22-(NADP); obsolete duplicate of rxn31028, rxn37495, rxn37497
RXN66-22.c.metaexp.NAD_NADH (rxn37494): NADH + O2 + 4alpha-formyl-5alpha-cholesta-8-en-3beta-ol => H2O + NAD + 4alpha-carboxy-5alpha-cholesta-8-en-3beta-ol. EC 1.14.13.72; MetaCyc RXN66-22; also called RXN66-22-(NAD); obsolete duplicate of rxn31027, rxn37496, rxn37498
RXN66-22.e.metaexp.NADP_NADPH (rxn37495): NADPH + O2 + 4alpha-formyl-5alpha-cholesta-8-en-3beta-ol => H2O + NADP + 4alpha-carboxy-5alpha-cholesta-8-en-3beta-ol. EC 1.14.13.72; MetaCyc RXN66-22; also called RXN66-22-(NADP); obsolete duplicate of rxn31028, rxn37493, rxn37497
RXN66-22.e.metaexp.NAD_NADH (rxn37496): NADH + O2 + 4alpha-formyl-5alpha-cholesta-8-en-3beta-ol => H2O + NAD + 4alpha-carboxy-5alpha-cholesta-8-en-3beta-ol. EC 1.14.13.72; MetaCyc RXN66-22; also called RXN66-22-(NAD); obsolete duplicate of rxn31027, rxn37494, rxn37498
RXN66-22.r.metaexp.NADP_NADPH (rxn37497): NADPH + O2 + 4alpha-formyl-5alpha-cholesta-8-en-3beta-ol => H2O + NADP + 4alpha-carboxy-5alpha-cholesta-8-en-3beta-ol. EC 1.14.13.72; MetaCyc RXN66-22; also called RXN66-22-(NADP); obsolete duplicate of rxn31028, rxn37493, rxn37495
RXN66-22.r.metaexp.NAD_NADH (rxn37498): NADH + O2 + 4alpha-formyl-5alpha-cholesta-8-en-3beta-ol => H2O + NAD + 4alpha-carboxy-5alpha-cholesta-8-en-3beta-ol. EC 1.14.13.72; MetaCyc RXN66-22; also called RXN66-22-(NAD); obsolete duplicate of rxn31027, rxn37494, rxn37496
RXN66-310.c.metaexp.NAD_NADH (rxn37505): NADH + O2 + H+ + 14-Demethyllanosterol => H2O + NAD + 4alpha-hydroxymethyl-4beta-methyl-5alpha-cholesta-8,24-dien-3beta-ol. EC 1.14.13.72; MetaCyc RXN66-310
RXN66-310.e.metaexp.NADP_NADPH (rxn37506): NADPH + O2 + H+ + 14-Demethyllanosterol => H2O + NADP + 4alpha-hydroxymethyl-4beta-methyl-5alpha-cholesta-8,24-dien-3beta-ol. EC 1.14.13.72; MetaCyc RXN66-310; obsolete duplicate of rxn26900, rxn37508
RXN66-310.e.metaexp.NAD_NADH (rxn37507): NADH + O2 + H+ + 14-Demethyllanosterol => H2O + NAD + 4alpha-hydroxymethyl-4beta-methyl-5alpha-cholesta-8,24-dien-3beta-ol. EC 1.14.13.72; MetaCyc RXN66-310; obsolete duplicate of rxn37505, rxn37509
RXN66-310.r.metaexp.NADP_NADPH (rxn37508): NADPH + O2 + H+ + 14-Demethyllanosterol => H2O + NADP + 4alpha-hydroxymethyl-4beta-methyl-5alpha-cholesta-8,24-dien-3beta-ol. EC 1.14.13.72; MetaCyc RXN66-310; obsolete duplicate of rxn26900, rxn37506
RXN66-310.r.metaexp.NAD_NADH (rxn37509): NADH + O2 + H+ + 14-Demethyllanosterol => H2O + NAD + 4alpha-hydroxymethyl-4beta-methyl-5alpha-cholesta-8,24-dien-3beta-ol. EC 1.14.13.72; MetaCyc RXN66-310; obsolete duplicate of rxn37505, rxn37507
RXN66-311.c.metaexp.NAD_NADH (rxn37510): NADH + O2 + H+ + 4alpha-hydroxymethyl-4beta-methyl-5alpha-cholesta-8,24-dien-3beta-ol => 2 H2O + NAD + 4alpha-formyl-4beta-methyl-5alpha-cholesta-8,24-dien-3beta-ol. EC 1.14.13.72; MetaCyc RXN66-311
RXN66-311.e.metaexp.NADP_NADPH (rxn37511): NADPH + O2 + H+ + 4alpha-hydroxymethyl-4beta-methyl-5alpha-cholesta-8,24-dien-3beta-ol => 2 H2O + NADP + 4alpha-formyl-4beta-methyl-5alpha-cholesta-8,24-dien-3beta-ol. EC 1.14.13.72; MetaCyc RXN66-311; obsolete duplicate of rxn26909, rxn37513
RXN66-311.e.metaexp.NAD_NADH (rxn37512): NADH + O2 + H+ + 4alpha-hydroxymethyl-4beta-methyl-5alpha-cholesta-8,24-dien-3beta-ol => 2 H2O + NAD + 4alpha-formyl-4beta-methyl-5alpha-cholesta-8,24-dien-3beta-ol. EC 1.14.13.72; MetaCyc RXN66-311; obsolete duplicate of rxn37510, rxn37514
RXN66-311.r.metaexp.NADP_NADPH (rxn37513): NADPH + O2 + H+ + 4alpha-hydroxymethyl-4beta-methyl-5alpha-cholesta-8,24-dien-3beta-ol => 2 H2O + NADP + 4alpha-formyl-4beta-methyl-5alpha-cholesta-8,24-dien-3beta-ol. EC 1.14.13.72; MetaCyc RXN66-311; obsolete duplicate of rxn26909, rxn37511
RXN66-311.r.metaexp.NAD_NADH (rxn37514): NADH + O2 + H+ + 4alpha-hydroxymethyl-4beta-methyl-5alpha-cholesta-8,24-dien-3beta-ol => 2 H2O + NAD + 4alpha-formyl-4beta-methyl-5alpha-cholesta-8,24-dien-3beta-ol. EC 1.14.13.72; MetaCyc RXN66-311; obsolete duplicate of rxn37510, rxn37512
RXN66-312.c.metaexp.NAD_NADH (rxn37515): NADH + O2 + 4alpha-formyl-4beta-methyl-5alpha-cholesta-8,24-dien-3beta-ol => H2O + NAD + 4alpha-Methylzymosterol-4-carboxylate. EC 1.14.13.72; MetaCyc RXN66-312; also called RXN66-312-(NAD); obsolete duplicate of rxn31038, rxn37517, rxn37519
RXN66-312.e.metaexp.NADP_NADPH (rxn37516): NADPH + O2 + 4alpha-formyl-4beta-methyl-5alpha-cholesta-8,24-dien-3beta-ol => H2O + NADP + 4alpha-Methylzymosterol-4-carboxylate. EC 1.14.13.72; MetaCyc RXN66-312; also called RXN66-312-(NADP); obsolete duplicate of rxn26918, rxn31039, rxn37518
RXN66-312.e.metaexp.NAD_NADH (rxn37517): NADH + O2 + 4alpha-formyl-4beta-methyl-5alpha-cholesta-8,24-dien-3beta-ol => H2O + NAD + 4alpha-Methylzymosterol-4-carboxylate. EC 1.14.13.72; MetaCyc RXN66-312; also called RXN66-312-(NAD); obsolete duplicate of rxn31038, rxn37515, rxn37519
RXN66-312.r.metaexp.NADP_NADPH (rxn37518): NADPH + O2 + 4alpha-formyl-4beta-methyl-5alpha-cholesta-8,24-dien-3beta-ol => H2O + NADP + 4alpha-Methylzymosterol-4-carboxylate. EC 1.14.13.72; MetaCyc RXN66-312; also called RXN66-312-(NADP); obsolete duplicate of rxn26918, rxn31039, rxn37516
RXN66-312.r.metaexp.NAD_NADH (rxn37519): NADH + O2 + 4alpha-formyl-4beta-methyl-5alpha-cholesta-8,24-dien-3beta-ol => H2O + NAD + 4alpha-Methylzymosterol-4-carboxylate. EC 1.14.13.72; MetaCyc RXN66-312; also called RXN66-312-(NAD); obsolete duplicate of rxn31038, rxn37515, rxn37517
RXN66-315.c.metaexp.NAD_NADH (rxn37522): NADH + O2 + H+ + 4-methylzymosterol => H2O + NAD + 4alpha-hydroxymethyl-5alpha-cholesta-8,24-dien-3beta-ol. EC 1.14.13.72; MetaCyc RXN66-315
RXN66-315.e.metaexp.NADP_NADPH (rxn37523): NADPH + O2 + H+ + 4-methylzymosterol => H2O + NADP + 4alpha-hydroxymethyl-5alpha-cholesta-8,24-dien-3beta-ol. EC 1.14.13.72; MetaCyc RXN66-315; obsolete duplicate of rxn26933, rxn37525
RXN66-315.e.metaexp.NAD_NADH (rxn37524): NADH + O2 + H+ + 4-methylzymosterol => H2O + NAD + 4alpha-hydroxymethyl-5alpha-cholesta-8,24-dien-3beta-ol. EC 1.14.13.72; MetaCyc RXN66-315; obsolete duplicate of rxn37522, rxn37526
RXN66-315.r.metaexp.NADP_NADPH (rxn37525): NADPH + O2 + H+ + 4-methylzymosterol => H2O + NADP + 4alpha-hydroxymethyl-5alpha-cholesta-8,24-dien-3beta-ol. EC 1.14.13.72; MetaCyc RXN66-315; obsolete duplicate of rxn26933, rxn37523
RXN66-315.r.metaexp.NAD_NADH (rxn37526): NADH + O2 + H+ + 4-methylzymosterol => H2O + NAD + 4alpha-hydroxymethyl-5alpha-cholesta-8,24-dien-3beta-ol. EC 1.14.13.72; MetaCyc RXN66-315; obsolete duplicate of rxn37522, rxn37524
RXN66-316.c.metaexp.NAD_NADH (rxn37527): NADH + O2 + H+ + 4alpha-hydroxymethyl-5alpha-cholesta-8,24-dien-3beta-ol => 2 H2O + NAD + 4alpha-formyl-5alpha-cholesta-8,24-dien-3beta-ol. EC 1.14.13.72; MetaCyc RXN66-316
RXN66-316.e.metaexp.NADP_NADPH (rxn37528): NADPH + O2 + H+ + 4alpha-hydroxymethyl-5alpha-cholesta-8,24-dien-3beta-ol => 2 H2O + NADP + 4alpha-formyl-5alpha-cholesta-8,24-dien-3beta-ol. EC 1.14.13.72; MetaCyc RXN66-316; obsolete duplicate of rxn26942, rxn37530
RXN66-316.e.metaexp.NAD_NADH (rxn37529): NADH + O2 + H+ + 4alpha-hydroxymethyl-5alpha-cholesta-8,24-dien-3beta-ol => 2 H2O + NAD + 4alpha-formyl-5alpha-cholesta-8,24-dien-3beta-ol. EC 1.14.13.72; MetaCyc RXN66-316; obsolete duplicate of rxn37527, rxn37531
RXN66-316.r.metaexp.NADP_NADPH (rxn37530): NADPH + O2 + H+ + 4alpha-hydroxymethyl-5alpha-cholesta-8,24-dien-3beta-ol => 2 H2O + NADP + 4alpha-formyl-5alpha-cholesta-8,24-dien-3beta-ol. EC 1.14.13.72; MetaCyc RXN66-316; obsolete duplicate of rxn26942, rxn37528
RXN66-316.r.metaexp.NAD_NADH (rxn37531): NADH + O2 + H+ + 4alpha-hydroxymethyl-5alpha-cholesta-8,24-dien-3beta-ol => 2 H2O + NAD + 4alpha-formyl-5alpha-cholesta-8,24-dien-3beta-ol. EC 1.14.13.72; MetaCyc RXN66-316; obsolete duplicate of rxn37527, rxn37529
RXN66-317.c.metaexp.NAD_NADH (rxn37532): NADH + O2 + 4alpha-formyl-5alpha-cholesta-8,24-dien-3beta-ol => H2O + NAD + 4alpha-carboxy-5alpha-cholesta-8,24-dien-3beta-ol. EC 1.14.13.72; MetaCyc RXN66-317; also called RXN66-317-(NAD); obsolete duplicate of rxn31044, rxn37534, rxn37536
RXN66-317.e.metaexp.NADP_NADPH (rxn37533): NADPH + O2 + 4alpha-formyl-5alpha-cholesta-8,24-dien-3beta-ol => H2O + NADP + 4alpha-carboxy-5alpha-cholesta-8,24-dien-3beta-ol. EC 1.14.13.72; MetaCyc RXN66-317; also called RXN66-317-(NADP); obsolete duplicate of rxn26951, rxn31045, rxn37535
RXN66-317.e.metaexp.NAD_NADH (rxn37534): NADH + O2 + 4alpha-formyl-5alpha-cholesta-8,24-dien-3beta-ol => H2O + NAD + 4alpha-carboxy-5alpha-cholesta-8,24-dien-3beta-ol. EC 1.14.13.72; MetaCyc RXN66-317; also called RXN66-317-(NAD); obsolete duplicate of rxn31044, rxn37532, rxn37536
RXN66-317.r.metaexp.NADP_NADPH (rxn37535): NADPH + O2 + 4alpha-formyl-5alpha-cholesta-8,24-dien-3beta-ol => H2O + NADP + 4alpha-carboxy-5alpha-cholesta-8,24-dien-3beta-ol. EC 1.14.13.72; MetaCyc RXN66-317; also called RXN66-317-(NADP); obsolete duplicate of rxn26951, rxn31045, rxn37533
RXN66-317.r.metaexp.NAD_NADH (rxn37536): NADH + O2 + 4alpha-formyl-5alpha-cholesta-8,24-dien-3beta-ol => H2O + NAD + 4alpha-carboxy-5alpha-cholesta-8,24-dien-3beta-ol. EC 1.14.13.72; MetaCyc RXN66-317; also called RXN66-317-(NAD); obsolete duplicate of rxn31044, rxn37532, rxn37534
4-methylsterol monooxygenase (rxn37748): 3 O2 + 2 H+ + 4-methylzymosterol + 3 NADH-P-OR-NOP <=> 4 H2O + 4alpha-carboxy-5alpha-cholesta-8,24-dien-3beta-ol + 3 NAD-P-OR-NOP. EC 1.14.13.72
4-methylsterol monooxygenase (rxn37749): 3 NADPH + 3 O2 + 2 H+ + 4-methylzymosterol => 4 H2O + 3 NADP + 4alpha-carboxy-5alpha-cholesta-8,24-dien-3beta-ol. EC 1.14.13.72
4-methylsterol monooxygenase (rxn37750): 3 NADH + 3 O2 + 2 H+ + 4-methylzymosterol => 4 H2O + 3 NAD + 4alpha-carboxy-5alpha-cholesta-8,24-dien-3beta-ol. EC 1.14.13.72
4alpha-methyl-cholesta-8-enol 4- monooxygenase (rxn37751): 3 O2 + 2 H+ + 4alpha-methyl-cholesta-8-enol + 3 NADH-P-OR-NOP <=> 4 H2O + 4alpha-carboxy-5alpha-cholesta-8-en-3beta-ol + 3 NAD-P-OR-NOP. EC 1.14.13.72
4alpha-methyl-cholesta-8-enol 4- monooxygenase (rxn37752): 3 NADPH + 3 O2 + 2 H+ + 4alpha-methyl-cholesta-8-enol => 4 H2O + 3 NADP + 4alpha-carboxy-5alpha-cholesta-8-en-3beta-ol. EC 1.14.13.72
4alpha-methyl-cholesta-8-enol 4- monooxygenase (rxn37753): 3 NADH + 3 O2 + 2 H+ + 4alpha-methyl-cholesta-8-enol => 4 H2O + 3 NAD + 4alpha-carboxy-5alpha-cholesta-8-en-3beta-ol. EC 1.14.13.72
4,4-dimethyl-5alpha-cholesta-8-en-3-beta-ol 4-monooxygenase (rxn37754): 3 O2 + 2 H+ + 4,4-Dimethyl-5alpha-cholesta-8-en-3beta-ol + 3 NADH-P-OR-NOP <=> 4 H2O + 4alpha-carboxy-4beta-methyl-5alpha-cholesta-8-en-3beta-ol + 3 NAD-P-OR-NOP. EC 1.14.13.72
4,4-dimethyl-5alpha-cholesta-8-en-3-beta-ol 4-monooxygenase (rxn37755): 3 NADPH + 3 O2 + 2 H+ + 4,4-Dimethyl-5alpha-cholesta-8-en-3beta-ol => 4 H2O + 3 NADP + 4alpha-carboxy-4beta-methyl-5alpha-cholesta-8-en-3beta-ol. EC 1.14.13.72
4,4-dimethyl-5alpha-cholesta-8-en-3-beta-ol 4-monooxygenase (rxn37756): 3 NADH + 3 O2 + 2 H+ + 4,4-Dimethyl-5alpha-cholesta-8-en-3beta-ol => 4 H2O + 3 NAD + 4alpha-carboxy-4beta-methyl-5alpha-cholesta-8-en-3beta-ol. EC 1.14.13.72
4,4-dimethylzymosterol 4-monooxygenase (rxn37757): 3 O2 + 2 H+ + 14-Demethyllanosterol + 3 NADH-P-OR-NOP <=> 4 H2O + 4alpha-Methylzymosterol-4-carboxylate + 3 NAD-P-OR-NOP. EC 1.14.13.72
4,4-dimethylzymosterol 4-monooxygenase (rxn37758): 3 NADH + 3 O2 + 2 H+ + 14-Demethyllanosterol => 4 H2O + 3 NAD + 4alpha-Methylzymosterol-4-carboxylate. EC 1.14.13.72
4-methylsterol oxidase (rxn37880): O2 + H+ + 4,4-Dimethyl-5alpha-cholest-7-en-3beta-ol + NADH-P-OR-NOP <=> H2O + 4beta-Hydroxymethyl-4alpha-methyl-5alpha-cholest-7-en-3beta-ol + NAD-P-OR-NOP. EC 1.14.13.72; MetaCyc 1.14.13.72-RXN; also called 4,4-dimethyl-5alpha-cholest-7-en-3beta-ol,NAD(P)H:oxygen oxidoreductase (hydroxylating); 4,4-dimethyl-5alpha-cholest-7-en-3beta-ol,hydrogen-donor:oxygen oxidoreductase (hydroxylating); methylsterol hydroxylase; methylsterol monooxygenase; obsolete duplicate of rxn17094
4-methylsterol oxidase (rxn37881): NADPH + O2 + H+ + 4,4-Dimethyl-5alpha-cholest-7-en-3beta-ol => H2O + NADP + 4beta-Hydroxymethyl-4alpha-methyl-5alpha-cholest-7-en-3beta-ol. EC 1.14.13.72; KEGG R05736; MetaCyc 1.14.13.72-RXN; also called 4,4-dimethyl-5a-cholest-7-en-3b-ol,hydrogen-donor:oxygen oxidoreductase (hydroxylating); 4,4-dimethyl-5alpha-cholest-7-en-3beta-ol,NAD(P)H:oxygen oxidoreductase (hydroxylating); 4,4-dimethyl-5alpha-cholest-7-en-3beta-ol,hydrogen-donor:oxygen oxidoreductase (hydroxylating); methylsterol hydroxylase; obsolete duplicate of rxn04001
4-methylsterol oxidase (rxn37882): NADH + O2 + H+ + 4,4-Dimethyl-5alpha-cholest-7-en-3beta-ol => H2O + NAD + 4beta-Hydroxymethyl-4alpha-methyl-5alpha-cholest-7-en-3beta-ol. EC 1.14.13.72; KEGG R04501; MetaCyc 1.14.13.72-RXN; also called (hydroxylating); 4,4-Dimethyl-5alpha-cholest-7-en-3beta-ol,hydrogen-donor:oxygen; 4,4-dimethyl-5alpha-cholest-7-en-3beta-ol,NAD(P)H:oxygen oxidoreductase (hydroxylating); 4,4-dimethyl-5alpha-cholest-7-en-3beta-ol,NADH:oxygen oxidoreductase; obsolete duplicate of rxn03104
4-methylsterol oxidase (rxn38400): O2 + 3beta-Hydroxy-4beta-methyl-5alpha-cholest-7-ene-4alpha-carbaldehyde + NADH-P-OR-NOP <=> H2O + 3beta-Hydroxy-4beta-methyl-5alpha-cholest-7-ene-4alpha-carboxylate + NAD-P-OR-NOP. EC 1.14.13.72; MetaCyc RXN-6269; also called 4,4-dimethyl-5alpha-cholest-7-en-3beta-ol,NAD(P)H:oxygen oxidoreductase (hydroxylating); 4,4-dimethyl-5alpha-cholest-7-en-3beta-ol,hydrogen-donor:oxygen oxidoreductase (hydroxylating); methylsterol hydroxylase; methylsterol monooxygenase; obsolete duplicate of rxn24145
4-methylsterol oxidase (rxn38401): NADPH + O2 + 3beta-Hydroxy-4beta-methyl-5alpha-cholest-7-ene-4alpha-carbaldehyde => H2O + NADP + 3beta-Hydroxy-4beta-methyl-5alpha-cholest-7-ene-4alpha-carboxylate. EC 1.14.13.72; KEGG R05738; MetaCyc RXN-6269; also called 4,4-dimethyl-5a-cholest-7-en-3b-ol,hydrogen-donor:oxygen oxidoreductase (hydroxylating); 4,4-dimethyl-5alpha-cholest-7-en-3beta-ol,NAD(P)H:oxygen oxidoreductase (hydroxylating); 4,4-dimethyl-5alpha-cholest-7-en-3beta-ol,hydrogen-donor:oxygen oxidoreductase (hydroxylating); methylsterol hydroxylase; obsolete duplicate of rxn04003
4-methylsterol oxidase (rxn38402): NADH + O2 + 3beta-Hydroxy-4beta-methyl-5alpha-cholest-7-ene-4alpha-carbaldehyde => H2O + NAD + 3beta-Hydroxy-4beta-methyl-5alpha-cholest-7-ene-4alpha-carboxylate. EC 1.14.13.72; KEGG R05734; MetaCyc RXN-6269; also called 3beta-hydroxy-4beta-methyl-5alpha-cholest-7-ene-4alpha-; 3beta-hydroxy-4beta-methyl-5alpha-cholest-7-ene-4alpha-carbaldehyde,NADH:oxygen oxidoreductase (hydroxylating); 4,4-dimethyl-5alpha-cholest-7-en-3beta-ol,NAD(P)H:oxygen oxidoreductase (hydroxylating); 4,4-dimethyl-5alpha-cholest-7-en-3beta-ol,hydrogen-donor:oxygen oxidoreductase (hydroxylating); obsolete duplicate of rxn11661